CCNB1 (Homo sapiens): relations recorded in PhosphoSitePlus

CCNB1 has its phosphorylation controlled by CDK1 [PMID 11242082, 12447691, 12524548, 20117088, 22726437, 24101512 and 4 more]; MAPK1 [PMID 11242082, 12447691, 12524548, 20117088, 22726437, 24101512 and 4 more]; PLK1 [PMID 10395539, 11242082, 12447691, 12524548, 18062778, 20117088 and 7 more]; PLK3 [PMID 11242082, 12447691, 12524548, 18062778, 20117088, 22726437 and 1 more].
CCNB1 has its state changed by MAPK1 [PMID 11242082, 12447691, 12524548, 20117088, 22230261, 22726437 and 5 more].